# 4-phytase
EC 3.1.3.26
Class: Hydrolases > Acting on ester bonds > Phosphoric-monoester hydrolases
Systematic name: myo-inositol-hexakisphosphate 4-phosphohydrolase
Also called: 6-phytase (name based on 1L-numbering system and not 1D-numbering); phytase; phytate 6-phosphatase; myo-inositol-hexakisphosphate 6-phosphohydrolase (name based on 1L-numbering system and not 1D-numbering)

Reaction
myo-inositol hexakisphosphate + H2O = 1D-myo-inositol 1,2,3,5,6-pentakisphosphate + phosphate

Reactions in KEGG
Phytic acid + H2O <=> Inositol 1,2,3,5,6-pentakisphosphate + Orthophosphate (R03372)

Substrates
myo-inositol hexakisphosphate; H2O

Products
1D-myo-inositol 1,2,3,5,6-pentakisphosphate; phosphate

Pathways
Inositol phosphate metabolism (map00562)
Metabolic pathways (map01100)

Orthologs
4-phytase / acid phosphatase (appA, K01093): E. coli appA

History
EC 3.1.3.26 created 1972, modified 1976, modified 2002

References
Johnson LF and Tate ME. The structure of myo-inositol pentaphosphates. Ann N Y Acad Sci 165:526-32 (1969) PMID:4310376
TOMLINSON RV and BALLOU CE. Myoinositol polyphosphate intermediates in the dephosphorylation of phytic acid by phytase. Biochemistry 1:166-71 (1962) PMID:13921788
Lim PE and Tate ME. The phytases. II. Properties of phytase fractions F 1  and F 2  from wheat bran and the myoinositol phosphates produced by fraction F 2 . Biochim Biophys Acta 302:316-28 (1973) PMID:4349266
Cosgrove DJ. In: Inositol Phosphates: Their Chemistry, Biochemistry, and Physiology. Amsterdam: Elsevier; 1980.
